MNXR155762: UDP-galactose-dependent DGDG synthase(20:5(5Z,8Z,11Z,14Z,17Z)/20:5(5Z,8Z,11Z,14Z,17Z))

Reaction: Digalactosyl-diacylglycerol(20:5(5Z,8Z,11Z,14Z,17Z)/20:5(5Z,8Z,11Z,14Z,17Z)) + UDP = 1,2-Diacyl-3-O-galactosyl-sn-glycerol(20:5(5Z,8Z,11Z,14Z,17Z)/20:5(5Z,8Z,11Z,14Z,17Z)) + UDP-alpha-D-galactose
Not balanced or not checked.
Compounds:
- Digalactosyl-diacylglycerol(20:5(5Z,8Z,11Z,14Z,17Z)/20:5(5Z,8Z,11Z,14Z,17Z)) (MNXM1092843; biggM:dgdg205n3)
- UDP (MNXM1102128; chebi:58223), C9H11N2O12P2, charge -3, SMILES O=C1C=CN([C@@H]2O[C@H](COP(=O)([O-])OP(=O)([O-])[O-])[C@@H](O)[C@H]2O)C(=O)N1
- 1,2-Diacyl-3-O-galactosyl-sn-glycerol(20:5(5Z,8Z,11Z,14Z,17Z)/20:5(5Z,8Z,11Z,14Z,17Z)) (MNXM1093376; biggM:mgdg205n3)
- UDP-alpha-D-galactose (MNXM1104754; chebi:66914), C15H22N2O17P2, charge -2, SMILES O=C1C=CN([C@@H]2O[C@H](COP(=O)([O-])OP(=O)([O-])O[C@H]3O[C@H](CO)[C@H](O)[C@H](O)[C@H]3O)[C@@H](O)[C@H]2O)C(=O)N1

The same reaction in each source database:
- BiGG DGDGS_EPA_EPA_c (UDP-galactose-dependent DGDG synthase(20:5(5Z,8Z,11Z,14Z,17Z)/20:5(5Z,8Z,11Z,14Z,17Z))): H+ + UDP C9H11N2O12P2 + Digalactosyl-diacylglycerol(20:5(5Z,8Z,11Z,14Z,17Z)/20:5(5Z,8Z,11Z,14Z,17Z)) = UDPgalactose + 1,2-Diacyl-3-O-galactosyl-sn-glycerol(20:5(5Z,8Z,11Z,14Z,17Z)/20:5(5Z,8Z,11Z,14Z,17Z))
